# SPTSSA, serine palmitoyltransferase, small subunit A (Homo sapiens)

Lipid-related gene in the LIPID MAPS Proteome Database (LMP012371). Gene ID 171546. UniProt Q969W0.

Synonyms: SSSPTA; C14orf147;
Map Location: 14q13.1
Summary: Serine palmitoyltransferase (SPT; EC 2.3.1.50) catalyzes the first committed and rate-limiting step in sphingolipid biosynthesis. SSSPTA is a small SPT subunit that stimulates SPT activity and confers acyl-CoA preference to the SPT catalytic heterodimer of SPTLC1 (MIM 605712) and either SPTLC2 (MIM 605713) or SPTLC3 (MIM 611120) (Han et al., 2009 [PubMed 19416851]).[supplied by OMIM, Nov 2010]
Function: Stimulates the activity of serine palmitoyltransferase (SPT). The composition of the serine palmitoyltransferase (SPT) complex determines the substrate preference. The SPTLC1-SPTLC2- SPTSSA complex shows a strong preference for C16-CoA substrate, while the SPTLC1-SPTLC3-SPTSSA isozyme uses both C14-CoA and C16- CoA as substrates, with a slight preference for C14-CoA
Pathway: Lipid metabolism; sphingolipid metabolism.
Similarity: Belongs to the SPTSS family. SPTSSA subfamily
Subcellular Location: Endoplasmic reticulum membrane {ECO:0000305}; Multi-pass membrane protein
Subunit: Interacts with SPTLC1; the interaction is direct. Component of the serine palmitoyltransferase (SPT) complex, composed of SPTLC1, either SPTLC2 or SPTLC3, and either SPTSSA or SPTSSB
BioCyc pathways: ceramide de novo biosynthesis; sphingolipid biosynthesis (mammals)
GO process: sphingolipid biosynthetic process (TAS)
GO component: integral component of membrane (IEA); serine C-palmitoyltransferase complex (IDA)
Domains: Small subunit of serine palmitoyltransferase-like